Reaction: 1D-myo-inositol 1,4-bisphosphate (MNXM1103941) + Dag hs 18 2 20 4 (MNXM146140) = Pail4p hs 18 2 20 4 (MNXM147575) + H2O (WATER)
Not balanced or not checked.
Compounds:
- 1D-myo-inositol 1,4-bisphosphate (MNXM1103941; chebi:58282), C6H10O12P2, charge -4, SMILES O=P([O-])([O-])O[C@H]1[C@H](O)[C@@H](O)[C@H](OP(=O)([O-])[O-])[C@@H](O)[C@H]1O
- Dag hs 18 2 20 4 (MNXM146140; biggM:dag_hs_18_2_20_4)
- Pail4p hs 18 2 20 4 (MNXM147575; biggM:pail4p_hs_18_2_20_4)
- H2O (WATER; mnx:WATER), H2O, charge 0, SMILES [H]O[H]

The same reaction in each source database:
- BiGG: H+ + 1D-myo-Inositol 1,4-bisphosphate + Dag hs 18 2 20 4[c] = H2O H2O + Pail4p hs 18 2 20 4[c]

Names: PI4PLC 18 2 20 4

Source identifiers: BiGG PI4PLC_18_2_20_4
MetaNetX MNXR102806
